NADH dehydrogenase [ubiquinone] 1 beta subcomplex subunit 7 (gene NDUFB7, UniProt P17568, HMDBP00173, locus 19p13.12); also called CI-B18, Cell adhesion protein SQM1, Complex I-B18, NADH-ubiquinone oxidoreductase B18 subunit

Organism: Homo sapiens
Type: enzyme
Location: Peripheral membrane protein; Mitochondrion inner membrane; Matrix side
General function: Involved in NADH dehydrogenase activity
Specific function: Accessory subunit of the mitochondrial membrane respiratory chain NADH dehydrogenase (Complex I), that is believed not to be involved in catalysis. Complex I functions in the transfer of electrons from NADH to the respiratory chain. The immediate electron acceptor for the enzyme is believed to be ubiquinone
Domains: NDUF_B7 (PF05676)

Associated metabolites
NADH; Sulfide; Fe2+; NAD; FAD; QH2; Ubiquinone-1; Ubiquinone-2

Gene Ontology
Component: mitochondrion; intracellular membrane-bounded organelle; membrane-bounded organelle; organelle
Function: nadh dehydrogenase activity; nadh dehydrogenase (quinone) activity; nadh dehydrogenase (ubiquinone) activity; oxidoreductase activity, acting on nadh or nadph; catalytic activity; oxidoreductase activity

References
PMID 15489334, PMID 10931946, PMID 12611891, PMID 10830904, PMID 2302251